Complex: CUL4B-DDB1-DTL-CSN complex
Species: Homo sapiens
Database: CORUM
Description: CUL4/DDB1 E3 ligase complex plays a critical role in regulating the cell cycle progression, replication and DNA damage.
Cell line: HeLa cells
Purification: coimmunoprecipitation
Reference: PMID 16861906

Subunits (5):
- COPS2 (COP9 signalosome subunit 2): COP9 signalosome complex subunit 2
- CUL4B (cullin 4B): Cullin-4B
- DDB1 (damage specific DNA binding protein 1): DNA damage-binding protein 1
- DTL (denticleless E3 ubiquitin protein ligase adapter): Denticleless protein homolog
- GPS1 (G protein pathway suppressor 1): COP9 signalosome complex subunit 1
